Palmitoylation in bone metabolic diseases
Targeting post-translational modifications: novel insights into bone metabolic diseases. Hui Kong, et al. J Adv Res. 2026 Mar;81(NA). PMC12957841, F3

Mechanism of palmitoylation in bone metabolic diseases. In OP, ZDHHC13 improves mitochondrial function by promoting protein palmitoylation, or enhances bone homeostasis by promoting palmitoylation of MT1-MMP, and ultimately relieves OP. 2-BP inhibits protein palmitoylation, downregulates the expression of c-Fox and NFATc1, inhibits the osteoclastogenesis and relieves OP. APT1 inhibits palmitoylation of BMPR1a, upregulates BMP and Smad, and finally relieves OP. In OS, 2-bromopalmitate inhibits protein palmitoylation, upregulates CHOP expression, promotes apoptosis, and finally relieves OS. MiR-940 upregulates the expression of ZDHHC19, promotes protein palmitoylation, upregulates wnt/β-catenin signaling pathway, and finally induces OS. ZDHHC13: Zinc finger Asp-His-His-Cys palmitoyl-acyltransferase 13. MT1-MMP: membrane type 1-matrix metalloproteinase. 2-BP: 2-bromopalmitic acid. c-Fox: cellular fos. APT1: Acyl-protein thioesterase 1. BMPR1a: bone morphogenetic protein receptor type 1a. BMP: bone morphogenetic protein. Smad: small mother against decapentaplegic. ZDHHC19: Zinc finger Asp-His-His-Cys palmitoyl-acyltransferase 19

Automatic matches of the figure's words to Homo sapiens gene names (unchecked): ZDHHC13, NFATC1, BMPR1A, ZDHHC19
